Regulon: LfaR regulon
Species: Yersinia pestis KIM
Database: RegPrecise 3
Biological process: Sugar utilization
Regulator family: LacI
Regulator locus tag: y3231
Regulog: LfaR - Enterobacteriales
Regulator type: Transcription factor
Regulation mode: repressor
Size: 3 genes in 2 operons
Method: comparative genomics reconstruction; positions are relative to the first gene's start codon

Regulated operons:
Operon lfaT-aguA
  Sites: ATGAAAAAATTTTCAT at -368 (score 6.4); ATGAGAATTCTTTCAA at -291 (score 5.1)
  lfaT (y3232): Hexuronate-like transporter
  aguA (y3233): Predicted Alpha-glucuronidase (EC 3.2.1.139), glycoside hydrolase family 31
Operon lfaR
  Sites: TTGAAAGAATTCTCAT at -118 (score 5); ATGAAAATTTTTTCAT at -41 (score 6.2)
  lfaR (y3231): Transcriptional regulator for sugar utilization, LacI family
